GlcNAc-(1->4)-MurNAc(oyl-L-Ala-gamma-D-iGln-L-Lys-D-Ala-D-Ala)-diphosphoundecaprenol (cpd23334) in ModelSEED biochemistry

formula C94H155N9O25P2, charge -2, mass 1873.0; SMILES CC(=O)N[C@H]1[C@H](O[C@H]2[C@H](O[C@H](C)C(=O)N[C@@H](C)C(=O)N[C@H](CCC(=O)N[C@@H](CCCC[NH3+])C(=O)N[C@H](C)C(=O)N[C@H](C)C(=O)[O-])C(N)=O)[C@@H](NC(C)=O)[C@@H](OP(=O)([O-])OP(=O)([O-])OC/C=C(/C)CC/C=C(/C)CC/C=C(/C)CC/C=C(/C)CC/C=C(/C)CC/C=C(/C)CC/C=C(/C)CC/C=C(/C)CC/C=C(\C)CC/C=C(\C)CCC=C(C)C)O[C@@H]2CO)O[C@H](CO)[C@@H](O)[C@@H]1O; InChIKey CALJPWOWZPDIQK-PRHZHQPTSA-L

Synonyms: N-acetylmuramoyl-L-alanyl-D-isoglutaminyl-L-lysyl-D-alanyl-D-alanine-diphospho-ditrans,octacis-undecaprenyl-N-acetylglucosamine; Und-PP-[beta-D-GlcNAc-(1->4)]-MurNAc-L-Ala-gamma-D-iGln-L-Lys-D-Ala-D-Ala; beta-D-GlcNAc-(1->4)-MurNAc(oyl-L-Ala-gamma-D-iGln-L-Lys-D-Ala-D-Ala)-PP-Und; ditrans,octacis-undecaprenyldiphospho-N-acetyl-(N-acetylglucosaminyl)muramoyl-L-alanyl-gamma-D-isoglutaminyl-L-lysyl-D-alanyl-D-alanine; undecaprenyl-pyrophosphoryl-MurNAc-(pentapeptide)-N-acetylglucosamine

MetaCyc CPD-12298

Formed in:
- H2O + ATP + L-Glutamine + GlcNAc-(1->4)-MurNAc(oyl-L-Ala-gamma-D-Glu-L-Lys-D-Ala-D-Ala)-diphosphoundecaprenol <=> ADP + Phosphate + L-Glutamate + H+ + GlcNAc-(1->4)-MurNAc(oyl-L-Ala-gamma-D-iGln-L-Lys-D-Ala-D-Ala)-diphosphoundecaprenol (rxn58486)
- NH3 + beta-D-GlcNAc-(1->4)-Mur2Ac(oyl-L-Ala-gamma-D-O-P-Glu-L-Lys-D-Ala-D-Ala)-di-trans,octa-cis-undecaprenyl diphosphate <=> Phosphate + H+ + GlcNAc-(1->4)-MurNAc(oyl-L-Ala-gamma-D-iGln-L-Lys-D-Ala-D-Ala)-diphosphoundecaprenol (rxn59513)
Consumed in:
- GlcNAc-(1->4)-MurNAc(oyl-L-Ala-gamma-D-iGln-L-Lys-D-Ala-D-Ala)-diphosphoundecaprenol + Charged-GLY-tRNAs <=> GlcNAc-(1->4)-MurNAc(oyl-L-Ala-gamma-D-iGln-L-Lys-(Gly)-D-Ala-D-Ala)-diphosphoundecaprenol + GLY-tRNAs (rxn21614, EC 2.3.2.16)
- GlcNAc-(1->4)-MurNAc(oyl-L-Ala-gamma-D-iGln-L-Lys-D-Ala-D-Ala)-diphosphoundecaprenol + Charged-ALA-tRNAs <=> ALA-tRNAs + N-acetylmuramoyl-L-alanyl-D-isoglutaminyl-N6-(L-alanyl)-L-lysyl-D-alanyl-D-alanine-diphosphoundecaprenyl-N-acetylglucosamine (rxn21625, EC 2.3.2.16)
- H2O + GlcNAc-(1->4)-MurNAc(oyl-L-Ala-gamma-D-iGln-L-Lys-D-Ala-D-Ala)-diphosphoundecaprenol => NH3 + GlcNAc-(1->4)-MurNAc(oyl-L-Ala-gamma-D-Glu-L-Lys-D-Ala-D-Ala)-diphosphoundecaprenol (rxn21650)
- ATP + D-Aspartate + GlcNAc-(1->4)-MurNAc(oyl-L-Ala-gamma-D-iGln-L-Lys-D-Ala-D-Ala)-diphosphoundecaprenol <=> ADP + Phosphate + H+ + N-acetylmuramoyl-L-alanyl-D-isoglutaminyl-N-(beta-D-asparatyl)-L-lysyl-D-alanyl-D-alanine-diphosphoundecaprenyl-N-acetylglucosamine (rxn21653, EC 6.3.1.12)
- H2O + GlcNAc-(1->4)-MurNAc(oyl-L-Ala-gamma-D-iGln-L-Lys-D-Ala-D-Ala)-diphosphoundecaprenol <=> D-Alanine + GlcNAc-(1->4)-MurNAc(oyl-L-Ala-gamma-D-iGln-L-Lys-D-Ala)-diphosphoundecaprenol (rxn57077)